MNXR167192: reaction in the MetaNetX namespace

Reaction: (15Z)-tetracosenoyl-CoA (MNXM1103643) + sphinganine (MNXM733692) = H(+) (MNXM1) + N-(15Z-tetracosenoyl)-sphinganine (MNXM46091) + CoA (MNXM727276)
Mass and charge balanced.

The same reaction in each source database:
- Rhea 36667: (15Z)-tetracosenoyl-CoA + sphinganine = N-(15Z-tetracosenoyl)-sphinganine + CoA + H(+)
